Organism: Homo sapiens
Source: TRRUST v2
Content: regulatory links found by sentence-based text mining and checked by hand

Activated targets (1):
- AR (androgen receptor): PMID 21720703, 16373395

Targets, direction not stated (4):
- IGF1 (insulin like growth factor 1): PMID 18193094
- MYCN (MYCN proto-oncogene, bHLH transcription factor): PMID 21212796
- NR1I2 (nuclear receptor subfamily 1 group I member 2): PMID 16219912
- PCK2 (phosphoenolpyruvate carboxykinase 2, mitochondrial): PMID 17456789

Transcription factor: NCOR2 (nuclear receptor corepressor 2)
